Organism: Homo sapiens
Source: HPMR, subsubclass

Members (5):
1. DRD1, DRD2, DRD3, DRD4, DRD5

Category: Dopamine